Purine nucleoside salvage in Bos taurus (Bovine)

Class: Purine metabolism

Member: Purine nucleoside phosphorylase, gene PNP, UniProt P55859, EC 2.4.2.1
  inosine + phosphate = alpha-D-ribose 1-phosphate + hypoxanthine [RHEA:27646]
  guanosine + phosphate = alpha-D-ribose 1-phosphate + guanine [RHEA:13233]
  2'-deoxyguanosine + phosphate = 2-deoxy-alpha-D-ribose 1-phosphate + guanine [RHEA:27738]
  2'-deoxyinosine + phosphate = 2-deoxy-alpha-D-ribose 1-phosphate + hypoxanthine [RHEA:27750]
  Location: Cytoplasm, cytosol
  Evidence for the pathway: by similarity
